MNXR143306: Peptidoglycan subunit synthesis

Reaction: undecaprenyl diphosphate + Peptidoglycan subunit of Escherichia coli = Undecaprenyl-diphospho-N-acetylmuramoyl-(N-acetylglucosamine)-L-ala-D-glu-meso-2,6-diaminopimeloyl-D-ala-D-ala
Not balanced or not checked.

The same reaction in each source database:
- BiGG PPTGS (Peptidoglycan subunit synthesis): H+ + Undecaprenyl diphosphate + Peptidoglycan subunit of Escherichia coli = Undecaprenyl-diphospho-N-acetylmuramoyl-(N-acetylglucosamine)-L-ala-D-glu-meso-2,6-diaminopimeloyl-D-ala-D-ala
